Ortholog: Poxviridae protein I5
KEGG ortholog K25954
Symbol: I5L

Pathways
* Virion - Orthopoxvirus (map03268)

Functional classification
* KEGG Orthology (KO) > Brite Hierarchies > Viral protein families > Viral proteins
* Viral proteins > dsDNA viruses > Poxviridae

References
* Sood CL et al. Vaccinia virus encodes I5, a small hydrophobic virion membrane protein that enhances replication and virulence in mice. J Virol 82:10071-8 (2008) doi:10.1128/JVI.01355-08
